MNXR175099: xenobiotic-transporting ATPase

Reaction: H(+) (MNXM1) [side 1] + ADP (MNXM40333) [side 1] + ribostamycin (MNXM89227) [side 2] + phosphate (MNXM9) [side 1] = ATP (MNXM3) [side 1] + ribostamycin (MNXM89227) [side 1] + H2O (WATER) [side 1]
Mass and charge balanced. Transport between compartments.
Compounds:
- H(+) (MNXM1; mnx:PROTON), H, charge 1, SMILES [H+]
- ADP (MNXM40333; chebi:456216), C10H12N5O10P2, charge -3, SMILES NC1=NC=NC2=C1N=CN2[C@@H]1O[C@H](COP(=O)([O-])OP(=O)([O-])[O-])[C@@H](O)[C@H]1O
- ribostamycin (MNXM89227; chebi:65028), C17H38N4O10, charge 4, SMILES [NH3+]C[C@H]1O[C@H](O[C@H]2[C@H](O[C@@H]3O[C@H](CO)[C@@H](O)[C@H]3O)[C@@H](O)[C@H]([NH3+])C[C@@H]2[NH3+])[C@H]([NH3+])[C@@H](O)[C@@H]1O
- phosphate (MNXM9; chebi:43474), HO4P, charge -2, SMILES [H]OP(=O)([O-])[O-]
- ATP (MNXM3; chebi:30616), C10H12N5O13P3, charge -4, SMILES NC1=NC=NC2=C1N=CN2[C@@H]1O[C@H](COP(=O)([O-])OP(=O)([O-])OP(=O)([O-])[O-])[C@@H](O)[C@H]1O
- H2O (WATER; mnx:WATER), H2O, charge 0, SMILES [H]O[H]
EC numbers: 3.6.3.44 (Transferred entry: 7.6.2.2)

The same reaction in each source database:
- ModelSEED rxn18797 (xenobiotic-transporting ATPase; 3.6.3.44-RXN.ce.metaexp.CPD-14143_CPD-14143; ATP phosphohydrolase (steroid-exporting); ATP phosphohydrolase (xenobiotic-exporting); MDR protein; P-glycoprotein; PDR protein; multidrug-resistance protein; pleiotropic-drug-resistance protein; steroid-transporting ATPase): H2O [inside] + ATP [inside] + Vistamycin [inside] = ADP [inside] + Phosphate [inside] + H+ [inside] + Vistamycin [outside]
